MNXR170940: reaction in the MetaNetX namespace

Reaction: [(4S)-4-(5,5-dimethylcyclohex-1-en-1-yl)-cyclohex-1-en-1-yl]methanol + oxidized [NADPH--hemoprotein reductase] + H2O = reduced [NADPH--hemoprotein reductase] + (S)-beta-macrocarpene + O2
Not balanced or not checked.
Compounds:
- [(4S)-4-(5,5-dimethylcyclohex-1-en-1-yl)-cyclohex-1-en-1-yl]methanol (MNXM10484; chebi:141850), C15H24O, charge 0, SMILES CC1(C)CCC=C([C@@H]2CC=C(CO)CC2)C1
- oxidized [NADPH--hemoprotein reductase] (MNXM1090406; rheaG:11965)
- H2O (WATER; mnx:WATER), H2O, charge 0, SMILES [H]O[H]
- reduced [NADPH--hemoprotein reductase] (MNXM1090405; rheaG:11964)
- (S)-beta-macrocarpene (MNXM4209; chebi:61344), C15H24, charge 0, SMILES CC1=CC[C@@H](C2=CCCC(C)(C)C2)CC1
- O2 (MNXM735438; chebi:15379), O2, charge 0, SMILES O=O

The same reaction in each source database:
- Rhea 57548: (S)-beta-macrocarpene + reduced [NADPH--hemoprotein reductase] + O2 = [(4S)-4-(5,5-dimethylcyclohex-1-en-1-yl)-cyclohex-1-en-1-yl]methanol + oxidized [NADPH--hemoprotein reductase] + H2O + H(+)
